Possible Homo sapiens genes, matched automatically to the figure's text: NTF3, SORT1, NTRK3, PIK3CA, PIK3CB, PIK3CD, PIK3CG, PIK3R3, PIK3R4, PIK3R5, PIK3R6, PIK3R1, PIK3R2, AKT1, AKT2, AKT3

Caption: Schematic diagram depicting the role of TrkC in protecting against osteoarthritis progression by maintaining articular cartilage homeostasis and regulating the PI3K/Akt signaling pathway
Paper: TrkC protects against osteoarthritis progression by maintaining articular cartilage homeostasis. Yongyun Chang, et al. Int J Biol Sci. 2025;21(8). PMC12160922, F8
Pathway figure: TrkC protects against osteoarthritis progression by maintaining articular cartilage homeostasis
